MNXR155892: Lipopolysaccharide with a very long O-antigenconsisting of 15 repeat unitsgroup O:55 export

Reaction: Periplasmic lipopolysaccharide group O:55 with a very long O antigen polysaccharide [side 1] = Periplasmic lipopolysaccharide group O:55 with a very long O antigen polysaccharide [side 2]
Mass and charge balanced. Transport between compartments.
Compounds:
- Periplasmic lipopolysaccharide group O:55 with a very long O antigen polysaccharide (MNXM1092165; biggM:LPS55_VL)

The same reaction in each source database:
- BiGG DM_LPS55_VL_p (Lipopolysaccharide with a very long O-antigenconsisting of 15 repeat unitsgroup O:55 export): Periplasmic lipopolysaccharide group O:55 with a very long O antigen polysaccharide [model boundary] = Periplasmic lipopolysaccharide group O:55 with a very long O antigen polysaccharide [periplasm]
